Compound: Strictosidine aglycone
KEGG compound C03309

[Properties]
- Formula: C21H24N2O4
- Exact mass: 368.1736
- Mol weight: 368.43

[Reactions]
- 3-alpha(S)-Strictosidine + H2O <=> Strictosidine aglycone + D-Glucose (R03820, EC 3.2.1.105)
- Strictosidine aglycone <=> Dialdehyde (R05844)

[Pathways]
- Indole alkaloid biosynthesis (map00901)
- Metabolic pathways (map01100)
- Biosynthesis of secondary metabolites (map01110)

[Modules]
- Geissoschizine biosynthesis, tryptophan => geissoschizine (M00981)

[Classification]
- Phytochemical compounds > Alkaloids > Alkaloids derived from tryptophan and anthranilic acid > Indole alkaloids

[Cross-references]
- CAS: 85925-13-9
- PubChem: 6162
- NIKKAJI: J2.741.534B
